Text mining of the figure suggests these Homo sapiens genes: HNRNPA2B1, H19, SNAI1

Caption: Mechanism of H19 interaction with HNRNPA2B1 involved in CRC metastasis. H19 interacts with HNRNPA2B1, resulting in the translocation of HNRNPA2B1 from the nucleus to the cytoplasm. This facilitates the binding between HNRNPA2B1 and RAF-1 mRNA, stabilizing the mRNA and consequently leading to the upregulation of RAF-1 that activates the ERK signaling pathway. This activation, in turn, promotes the transcription of SNAI1, inducing the process of EMT.
Paper: H19: An Oncogenic Long Non-coding RNA in Colorectal Cancer. Prerana R. Chowdhury, et al. Yale J Biol Med. 2023 Dec;96(4):495-509. PMC10751868, F5
Pathway figure: H19: An Oncogenic Long Non-coding RNA in Colorectal Cancer
